APRT
Type: protein
Organism: Homo sapiens
Identifier: P07741
Protein name: Adenine phosphoribosyltransferase

Targets:
APRT up-regulates the quantity of AMP (small molecule) by chemical modification. PMID 15196008
APRT up-regulates the quantity of diphosphate(3-) (small molecule) by chemical modification. PMID 15196008
APRT down-regulates the quantity of 5-phospho-α-D-ribose 1-diphosphate (small molecule) by chemical modification. PMID 15196008
APRT down-regulates the quantity of adenine (small molecule) by chemical modification. PMID 15196008